3 malonyl-CoA + acetyl-CoA + 3 H(+) = 2-acetylphloroglucinol + 3 CO2 + 4 CoA
Rhea reaction RHEA:63076

Participants:
- 3 x malonyl-CoA [malonyl-CoA(5−)]: CHEBI:57384; formula C24H33N7O19P3S, charge -5; SMILES CC(C)(COP(=O)([O-])OP(=O)([O-])OC[C@H]1O[C@@H](n2cnc3c(N)ncnc32)[C@H](O)[C@@H]1OP(=O)([O-])[O-])[C@@H](O)C(=O)NCCC(=O)NCCSC(=O)CC(=O)[O-]
- 3 x H(+) [hydron]: CHEBI:15378; formula H, charge 1; SMILES [H+]
- acetyl-CoA [acetyl-CoA(4−)]: CHEBI:57288; formula C23H34N7O17P3S, charge -4; SMILES CC(=O)SCCNC(=O)CCNC(=O)[C@H](O)C(C)(C)COP(=O)([O-])OP(=O)([O-])OC[C@H]1O[C@@H](n2cnc3c(N)ncnc32)[C@H](O)[C@@H]1OP(=O)([O-])[O-]
- 2-acetylphloroglucinol [2',4',6'-trihydroxyacetophenone]: CHEBI:64344; formula C8H8O4, charge 0; SMILES CC(=O)c1c(O)cc(O)cc1O
- 3 x CO2 [carbon dioxide]: CHEBI:16526; formula CO2, charge 0; SMILES O=C=O
- 4 x CoA [coenzyme A(4−)]: CHEBI:57287; formula C21H32N7O16P3S, charge -4; SMILES CC(C)(COP(=O)([O-])OP(=O)([O-])OC[C@H]1O[C@@H](n2cnc3c(N)ncnc32)[C@H](O)[C@@H]1OP(=O)([O-])[O-])[C@@H](O)C(=O)NCCC(=O)NCCS
Reaction SMILES (left to right): CC(C)(COP(=O)([O-])OP(=O)([O-])OC[C@H]1O[C@@H](N2C=NC3=C2N=CN=C3N)[C@H](O)[C@@H]1OP(=O)([O-])[O-])[C@@H](O)C(=O)NCCC(=O)NCCSC(=O)CC(=O)[O-].CC(C)(COP(=O)([O-])OP(=O)([O-])OC[C@H]1O[C@@H](N2C=NC3=C2N=CN=C3N)[C@H](O)[C@@H]1OP(=O)([O-])[O-])[C@@H](O)C(=O)NCCC(=O)NCCSC(=O)CC(=O)[O-].CC(C)(COP(=O)([O-])OP(=O)([O-])OC[C@H]1O[C@@H](N2C=NC3=C2N=CN=C3N)[C@H](O)[C@@H]1OP(=O)([O-])[O-])[C@@H](O)C(=O)NCCC(=O)NCCSC(=O)CC(=O)[O-].CC(=O)SCCNC(=O)CCNC(=O)[C@H](O)C(C)(C)COP(=O)([O-])OP(=O)([O-])OC[C@H]1O[C@@H](N2C=NC3=C2N=CN=C3N)[C@H](O)[C@@H]1OP(=O)([O-])[O-].[H+].[H+].[H+]>>CC(=O)C1=C(O)C=C(O)C=C1O.O=C=O.O=C=O.O=C=O.CC(C)(COP(=O)([O-])OP(=O)([O-])OC[C@H]1O[C@@H](N2C=NC3=C2N=CN=C3N)[C@H](O)[C@@H]1OP(=O)([O-])[O-])[C@@H](O)C(=O)NCCC(=O)NCCS.CC(C)(COP(=O)([O-])OP(=O)([O-])OC[C@H]1O[C@@H](N2C=NC3=C2N=CN=C3N)[C@H](O)[C@@H]1OP(=O)([O-])[O-])[C@@H](O)C(=O)NCCC(=O)NCCS.CC(C)(COP(=O)([O-])OP(=O)([O-])OC[C@H]1O[C@@H](N2C=NC3=C2N=CN=C3N)[C@H](O)[C@@H]1OP(=O)([O-])[O-])[C@@H](O)C(=O)NCCC(=O)NCCS.CC(C)(COP(=O)([O-])OP(=O)([O-])OC[C@H]1O[C@@H](N2C=NC3=C2N=CN=C3N)[C@H](O)[C@@H]1OP(=O)([O-])[O-])[C@@H](O)C(=O)NCCC(=O)NCCS
Status: approved, chemically balanced.

Enzymes curated in Swiss-Prot (1 proteins, 1 organisms):
- Rhododendron dauricum (Azalea daurica): ORS, Orcinol synthase (A0A2Z5QKZ7; physiological direction left-to-right; experimental; PMID:27729920)

Literature: PMID:27729920
